Pathway figure: Oxidative phosphorylation (OXPHOS) in mitochondria
Paper: Insights into Disease-Associated Tau Impact on Mitochondria. Leonora Szabo, et al. Int J Mol Sci. 2020 Sep;21(17):6344. PMC7503371, F1
Candidate Homo sapiens genes, from OCR of the figure and alias matching: AGO2

Caption: Schematic representation of oxidative phosphorylation (OXPHOS) in mitochondria. The process of OXPHOS is the main pathway in the cell to produce adenosine triphosphate (ATP). It consists of two coupled processes embedded in the inner mitochondrial membrane (IMM), the electron transport chain (ETC) and the ATP synthesis. In the ETC, the reduced substrates NADH and FADH2 are oxidized by the NADH-ubiquinone oxidoreductase (Complex I) and succinate-CoenzymeQ reductase (Complex II), respectively. These proteins transfer electrons from their substrates onto Q-10, which serves as a substrate for the CoenzymeQ-cytochrome c oxidoreductase (Complex III). Q-10 is a highly lipophilic substance that is able to diffuse within the IMM. Complex III transfers the electrons from Q-10 onto cytochrome c, which is a water-soluble electron carrier, located at the surface of the IMM in the IMS. In the final step of the ETC, cytochrome c oxidase (Complex IV) uses the electrons from reduced Cyt c to reduce molecular oxygen to water. In the process of transferring electrons, the Complexes I, III and IV actively move protons (H+) from the mitochondrial matrix to the IMS, forming the ΔΨm. Ultimately, this potential is used by the ATP synthase (Complex V) to catalyze the generation of ATP from ADP and Pi. ADP: adenosine diphosphate, ATP: adenosine triphosphate, Cyt c: cytochrome c, ETC: electron transport chain, FADH2: flavin adenine dinucleotide, IMM: inner mitochondrial membrane, IMS: intermembrane space, NADH: nicotinamide adenine dinucleotide, Pi: inorganic phosphate, Q-10: coenzymeQ10, ΔΨm: mitochondrial membrane potential.
